Reaction: 4-Ethylphenyl phosphate + H2O = 4-ethylphenol + phosphate
Not balanced or not checked.

The same reaction in each source database:
- SABIO-RK: H2O + 4-Ethylphenyl phosphate = Phosphate + 4-Ethylphenol

Names: protein-tyrosine-phosphatase
EC numbers: 3.1.3.48 (protein-tyrosine-phosphatase)
Source identifiers: SABIO-RK 7962
MetaNetX MNXR133584
